Pathway figure: Schematic diagram of lipid metabolism and its crosstalk with other metabolism pathways
Paper: Integrated transcriptomics and metabolomics reveal the molecular characteristics and metabolic regulatory mechanisms among different muscles in Minxian black fur sheep. Huihui Wang, et al. BMC Genomics. 2025;26(NA). PMC12039146, F7
Automatic matches of the figure's words to Homo sapiens gene names (unchecked): PCK1, FASN, HK2, SLC2A4, ADIPOQ, PDGFC, MTOR, BDH1, TG, GPAM, DGAT2, FNIP2

Caption: A schematic diagram of lipid metabolism and its crosstalk with other metabolism pathways. The blue boxes represent lipid metabolism-related pathways; the red boxes represent the crosstalk signal pathway; the yellow boxes refer to metabolites in various signaling pathways; and the green boxes represent the enzymes (ACY, Acyl-CoA Synthetase; MCD, Malonyl-CoA Decarboxylase; ACC, Acetyl-CoA Carboxylase). Genes implicated in various signaling pathways were shown in italics. By Figdraw
